Compound: 4-Acetamidobutanoyl-CoA
KEGG compound C03357

## Properties
* Formula: C27H45N8O18P3S
* Exact mass: 894.1785
* Mol weight: 894.68

## Reactions
* 4-Acetamidobutanoyl-CoA + H2O <=> Acetate + 4-Aminobutanoyl-CoA (R04056, EC 3.5.1.51)

## Classification
* Lipids > FA  Fatty acyls > FA07 Fatty esters > FA0705 Fatty acyl CoAs

## Cross-references
* PubChem: 6196
* ChEBI: 28684
* LIPIDMAPS: LMFA07050261
* J-GLOBAL: J2.741.590C
